9(10)-EpOME (cpd10522) in ModelSEED biochemistry

formula C18H31O3, charge -1, mass 295.0; SMILES CCCCC/C=C\C[C@@H]1O[C@@H]1CCCCCCCC(=O)[O-]; InChIKey FBUKMFOXMZRGRB-SQGUUQMOSA-M

Synonyms: (9R,10S)-(12Z)-9,10-Epoxyoctadecenoic acid

KEGG C14825

Formed in:
- NADPH + O2 + H+ + Linoleate => H2O + NADP + 9(10)-EpOME (rxn04861, EC 1.14.14.1)
Consumed in:
- H2O + 9(10)-EpOME <=> 9,10-DHOA (rxn04925, EC 3.3.2.-)